MNXR194864: dTMP kinase

Reaction: 5-I-dUDP (MNXM1137241) + ADP (MNXM40333) = 5-iodo-2'-dUMP (MNXM38163) + ATP (MNXM3)
Not balanced or not checked.
Compounds:
- 5-I-dUDP (MNXM1137241; sabiorkM:31544)
- ADP (MNXM40333; chebi:456216), C10H12N5O10P2, charge -3, SMILES NC1=NC=NC2=C1N=CN2[C@@H]1O[C@H](COP(=O)([O-])OP(=O)([O-])[O-])[C@@H](O)[C@H]1O
- 5-iodo-2'-dUMP (MNXM38163; metacycM:CPD0-1508), C9H10IN2O8P, charge -2, SMILES O=C1NC(=O)N([C@H]2C[C@H](O)[C@@H](COP(=O)([O-])[O-])O2)C=C1I
- ATP (MNXM3; chebi:30616), C10H12N5O13P3, charge -4, SMILES NC1=NC=NC2=C1N=CN2[C@@H]1O[C@H](COP(=O)([O-])OP(=O)([O-])OP(=O)([O-])[O-])[C@@H](O)[C@H]1O
EC numbers: 2.7.4.9 (dTMP kinase)

The same reaction in each source database:
- SABIO-RK 15421: ATP + 5-I-dUMP = ADP + 5-I-dUDP
